6-isopropenyl-3-methyloxepan-2-one (cpd22198) in ModelSEED biochemistry

formula C10H16O2, charge 0, mass 168.0; SMILES C=C(C)C1CCC(C)C(=O)OC1; InChIKey BBKYOZJVRPOMGL-UHFFFAOYSA-N

Synonyms: 3-methyl-6-(prop-1-en-2-yl)oxepan-2-one; 3-methyl-6-isopropenyloxepan-2-one; a 6-isopropenyl-3-methyl-2oxo-oxepanon; a 6-isopropenyl-3-methyloxepan-2-one; an isoprop(en)ylmethyloxepan-2-one

MetaCyc 6-isopropenyl-3-methyloxepan-2-one; ChEBI 64229

Formed in:
- NADPH + O2 + H+ + Iso-dihydrocarvones => H2O + NADP + 6-isopropenyl-3-methyloxepan-2-one (rxn25541, EC 1.14.13.105)
- NADPH + O2 + H+ + Menth-8-en-2-one => H2O + NADP + 6-isopropenyl-3-methyloxepan-2-one (rxn50082)
Consumed in:
- H2O + 6-isopropenyl-3-methyloxepan-2-one => H+ + 6-H-5-I-2-methylhexanoates (rxn25573, EC 3.1.1.83)